ER-to Golgi, translocation and quality control

Organism: Plasmodium falciparum 3D7
Source: Malaria Parasite Metabolic Pathways (MPMP)

Category: Physiology > Intracellular traffic

Proteins in the map:
- ARV1: PF3D7_1011300 (protein ARV1, putative)
- Bet3: PF3D7_0418500 (trafficking protein particle complex subunit 3, putative)
- Bet5: PF3D7_1405200 (trafficking protein particle complex subunit 1, putative)
- COG2: PF3D7_1130500 (conserved oligomeric Golgi complex subunit 2)
- COG3: PF3D7_1335700 (conserved oligomeric golgi complex subunit 3, putative)
- COG4: PF3D7_0615800 (oligomeric golgi complex subunit 4, putative)
- EF-hand: PF3D7_0816400 (EF-hand calcium-binding domain-containing protein); PF3D7_1025000 (eps15-like protein)
- EMC1: PF3D7_0811200 (ER membrane protein complex subunit 1, putative)
- EMC2: PF3D7_1410000 (ER membrane protein complex subunit 2, putative)
- EMC3: PF3D7_1360200 (ER membrane protein complex subunit 3, putative EMC3)
- EMC4: PF3D7_1435400 (ER membrane protein complex subunit 4,)
- EMC5: PF3D7_0306700 (ER membrane protein complex subunit 5, putative)
- EMC6: PF3D7_1214400 (ER membrane protein complex subunit 6, putative)
- EMC7: PF3D7_1310500 (er membrane protein complex subunit 7, putative)
- EMC8: PF3D7_1139900 (ER membrane protein complex subunit 8, putative)
- ERC: PF3D7_1108600 (endoplasmic reticulum-resident calcium binding protein)
- ERD2: PF3D7_1353600 (ER lumen protein retaining receptor)
- GET2: PF3D7_0215600 (golgi to er traffic protein 2 Get2)
- GET4: PF3D7_1438600 (Golgi to ER traffic protein 4, Get4)
- GP1: PF3D7_1320000 (rhoptry protein 2, putative golgi protein 1)
- GP2: PF3D7_1123500 (Golgi protein 2)
- gpr89: PF3D7_1008500 (protein gpr89, putative)
- GRASP1: PF3D7_1017300 (golgi re-assembly stacking protein 2)
- GRIP: PF3D7_0305200 (grip domain-containing protein, putative)
- grp170: PF3D7_1344200 (PfHsp70-y)
- KDEL: PF3D7_1330400 (ER lumen protein retaining receptor 1, putative)
- Lmf1: PF3D7_0807400 (coenzyme q-binding protein coq10 homolog, mitochondrial)
- Rab1 (EC 3.6.5.2): PF3D7_0512600 (ras-related protein Rab-1B); PF3D7_0513800 (ras-related protein Rab-1A)
- Rab11a (EC 3.6.5.2): PF3D7_1320600 (ras-related protein Rab-11A)
- Rab1b (EC 3.6.5.2): PF3D7_0512600 (ras-related protein Rab-1B)
- Rab2 (EC 3.6.5.2): PF3D7_1231100 (ras-related protein Rab-2); PF3D7_1348100 (GTPase, putative)
- RER1: PF3D7_0903100 (protein RER1, putative)
- Sec20: PF3D7_1316800 (protein transport protein SEC20, putative)
- Sec22: PF3D7_0320100 (protein transport protein SEC22)
- seipin: PF3D7_0102800 (seipin domain-containing protein, putative)
- SFT2: PF3D7_1321800 (protein transport protein SFT2, putative)
- sortilin: PF3D7_1451800
- SYG1: PF3D7_0607400 (G-protein associated signal transduction protein, putative)
- Trs120: PF3D7_0604300
- Trs130: PF3D7_0618700 (trafficking protein particle complex subunit 6A, putative)
- Trs20: PF3D7_1332300 (trafficking protein particle complex subunit 2, putative)
- Trs23: PF3D7_0310700 (trafficking protein particle complex subunit 4, putative)
- Trs31: PF3D7_1437800 (41-2 protein antigen precursor trafficking protein particle complex subunit 5, putative)
- Trs33: PF3D7_0618700 (trafficking protein particle complex subunit 6A, putative)
- Tvp23: PF3D7_1458900 (golgi apparatus membrane protein TVP23, putative)
- vacuolar er assembly factor vma12, putative: PF3D7_1425700
- Vma12: PF3D7_1425700 (vacuolar er assembly factor vma12, putative)
- Yip: PF3D7_1472100 (protein transport protein YIP1, putative)
- Yip1p: PF3D7_1146900 (protein YIPF6, putative)
- YOP1: PF3D7_0316700 (protein yop1, putative)
- Yos-1: PF3D7_1453300 (yos1-like protein, putative)
